2D-gel Electrophoresis As a Tool to Investigate the Composition of CD95 DISC
2D-gel Electrophoresis As a Tool to Investigate the Composition of CD95 DISC. D. Riess, et al. Acta Naturae. 2010 Jul;2(2):96-102. PMC3347551, F1

Figure 1. Scheme of Type I and Type II apoptotic pathways. In the CD95 pathway, stimulation with CD95L of CD95 leads to formation of the death-inducing signaling complex (DISC), where activation of procaspase-8 and procaspase-10 takes place. Caspase-8-mediated apoptosis occurs in different ways in type I vs. type II cells. Type I cells are characterized by high levels of DISC formation and increased amounts of active caspase-8 (left-hand side). Caspase-8 cleaves and thereby activates the downstream effector caspase-3, caspase-6, and caspase-7. In type II cells, there are lower levels of CD95 DISC formation and, therefore, lower levels of active caspase-8 (right-hand side). In this case, signaling requires an amplification loop that involves the cleavage by caspase-8 of the Bcl-2-family protein Bid to generate truncated (t) Bid and a subsequent tBid-mediated release of cytochrome C (cyt C) from mitochondria. The release of cyt C from mitochondria results in apoptosome formation, followed by the activation of initiator procaspase-9, which in turn cleaves downstream effector caspases. Type II CD95 signaling might be blocked by Bcl-2 family members such as Bcl-2 and Bcl-xL. Activation of procaspase-8 at the DISC can be blocked by c-FLIP proteins.

Possible Homo sapiens genes, matched automatically to the figure's text: BID, BCL2L1, FAS, BCL2, FADD
